A KEGG ortholog group

## Pathways
Complement and coagulation cascades (map04610)
Pertussis (map05133)
Staphylococcus aureus infection (map05150)
Coronavirus disease - COVID-19 (map05171)
Systemic lupus erythematosus (map05322)

## Diseases
Ehlers-Danlos syndrome periodontal type (H02240)

## Functional classification
KEGG Orthology (KO) > Brite Hierarchies > Protein families: metabolism > Peptidases and inhibitors
KEGG Orthology (KO) > Brite Hierarchies > Protein families: genetic information processing > Membrane trafficking
Enzymes > 3. Hydrolases > 3.4  Acting on peptide bonds (peptidases) > 3.4.21  Serine endopeptidases > 3.4.21.41  complement subcomponent C_overbar_1r_
Peptidases and inhibitors > Serine peptidases > Family S1: chymotrypsin family
Membrane trafficking > Endocytosis > Phagocytosis > Opsonins

This ortholog is complement component 1, r subcomponent.
KEGG ortholog K01330
Symbol: C1R
EC: 3.4.21.41

## Genes in model organisms
Homo sapiens (human): C1R
Mus musculus (house mouse): C1ra, C1rb
Rattus norvegicus (rat): C1r

## References
Leytus SP et al. Nucleotide sequence of the cDNA coding for human complement C1r. Biochemistry 25:4855-63 (1986) PMID:3021205
Sim RB and Tsiftsoglou SA. Proteases of the complement system. Biochem Soc Trans 32:21-7 (2004) doi:10.1042/bst0320021
